Possible Homo sapiens genes, matched automatically to the figure's text: BAK1, BIN2, NPR1

Caption: KEGG pathway image of plant hormonal signal transduction DEGs related to plant growth in A. thaliana plants treated with Acinetobacter sp. C32I. Relative transcript abundance of genes of plant growth-related hormones after four weeks interaction with bacterium compared to the uninoculated control. The DEGs coding for each gene family are represented by boxes. Identified genes related to hormone transduction pathways related to Auxin [AUX], Cytokinin [CK], Brassinosteroid [BR], and Salicylic Acid [SA] synthesis. Red boxes represent up-regulated genes and blue boxes represent down-regulated genes. IAA: indole acetic acid, ARF: auxin response factor, GH3: Gretchen Hagen 3, SAUR: small auxin upregulated, BSK: brassinosteroid-signaling kinase, CYCD3: D-type cyclin, CRE1: cytokinin response 1, AHP: histidine phosphotransfer, B_ARR: Arabidopsis response regulator type B, A_ARR: Arabidopsis response regulator type A, TGA: TGACG-binding factors, PR1: protein pathogenesis-related
Paper: Bacteria from the skin of amphibians promote growth of Arabidopsis thaliana and Solanum lycopersicum by modifying hormone-related transcriptome response. Yordan J. Romero-Contreras, et al. Plant Mol Biol. 2024;114(3):39. PMC11016013, F3
Pathway figure: Bacteria from the skin of amphibians promote growth of Arabidopsis thaliana and Solanum lycopersicum by modifying hormone-related transcriptome response
